Pathway: lipid IV(A) biosynthesis
Organism: Bradyrhizobium sp. (strain BTAi1 / ATCC BAA-1182)

Class: Glycolipid biosynthesis

Sub-pathway: lipid IV(A) from (3R)-3-hydroxytetradecanoyl-[acyl-carrier-protein] and UDP-N-acetyl-alpha-D-glucosamine
Step 6 of 6: Tetraacyldisaccharide 4'-kinase, gene lpxK (BBta_1692), UniProt A5ECK7, EC 2.7.1.130
  a lipid A disaccharide + ATP = a lipid IVA + ADP + H(+) [RHEA:67840]
  Evidence for the pathway: by sequence model
